LytT regulon
Bacillus amyloliquefaciens FZB42, RegPrecise 3

Biological process: Penicillin resistance
Regulator family: LytTR
Regulator locus tag: RBAM_025960
Regulog: LytT - Bacillales
Regulator type: Transcription factor
Size: 2 genes in 1 operons
Method: comparative genomics reconstruction; positions are relative to the first gene's start codon

Regulated operons:
Operon lrgA-lrgB
  Sites: CTTTTGCATTTC-(9)-TTTTTGCATTTC at -124 (score 9.5); TTTTTGCATTTC-(9)-ATTCAGCCGTTT at -103 (score 8.2)
  lrgA (RBAM_025950): Antiholin-like protein LrgA
  lrgB (RBAM_025940): LrgA-associated membrane protein LrgB
